Complex: METTL1-WDR4 tRNA (guanine-N(7)-)-methyltransferase complex
Organism: Homo sapiens
Complex Portal accession: CPX-848
Assembly: Heterodimer

7-Methyltransferase that modifies guanosine-46 in the variable loop of certain tRNAs that contain the 5'-RAGGU-3' motif. m7G46 makes triple-base interactions with cytosine-13 and guanosine-22. The tertiary interactions increase the thermal stability of the tRNAs and thus modulates steady-state tRNA levels.

Properties: METTL1 is the primary platform for tRNA binding and WDR4 serves as a supporting scaffold.METTL1 reconfigures and shifts towards the tRNA. Two METTL1 alpha-helices cooperate with beta3-beta4 of WDR4 to recognize and bind tRNA. tRNA undergoes bending to facilitate G46 flipping into the U-shaped METTL1 N terminus catalytic pocket The N-terminal region (residues 24-27) of METTL shifts away when Ser-27 is phosphorylated.

Gene Ontology: tRNA (m7G46) methyltransferase complex (GO:0106143); tRNA binding (GO:0000049); tRNA (guanine-N7-)-methyltransferase activity (GO:0008176)

Components:
1. S-adenosyl-L-methionine zwitterion (CHEBI:59789), 1 copy
2. WDR4 (tRNA (guanine-N(7)-)-methyltransferase non-catalytic subunit WDR4, UniProt P57081), 1 copy
3. METTL1 (tRNA (guanine-N(7)-)-methyltransferase, UniProt Q9UBP6), 1 copy

EC: 2.1.1.33
Rhea reactions: RHEA:42708
Reactome: R-HSA-6782313
PDB structures: 8d58
hu.MAP: huMAP3_11584.1
Evidence: physical interaction evidence used in manual assertion (ECO:0000353); wwpdb:7u20
References: PMID 36599985